# KDM5C (lysine demethylase 5C)

Organism: Homo sapiens
Source: CollecTRI
Content: signed transcription factor to target gene interactions collected from curated and text-mined resources

Repressed targets (4):
- BDNF (brain derived neurotrophic factor): SIGNOR; PMID 31691806
- PTEN (phosphatase and tensin homolog): SIGNOR; PMID 30921702
- SCN2A (sodium voltage-gated channel alpha subunit 2): SIGNOR; PMID 31691806
- SYN1 (synapsin I): SIGNOR; PMID 31691806

Targets with no sign in the literature, counted as activated by default (9):
- EHMT2 (euchromatic histone lysine methyltransferase 2): ExTRI; PMID 17468742
- EP400 (E1A binding protein p400): ExTRI; PMID 20133580
- FGFR1 (fibroblast growth factor receptor 1): ExTRI; PMID 23545502, 23872847
- HTT (huntingtin): ExTRI; PMID 23872847
- KDM5C (lysine demethylase 5C): ExTRI; PMID 23872847
- KRT9 (keratin 9): ExTRI; PMID 17320160, 17468742
- MBD2 (methyl-CpG binding domain protein 2): ExTRI; PMID 23872847
- ME3 (malic enzyme 3): ExTRI; PMID 17320160, 23545502
- RRP8 (ribosomal RNA processing 8): ExTRI; PMID 17468742
